8-Hydroxyquinoline (cpd20690) in ModelSEED biochemistry

formula C9H7NO, charge 0, mass 145.0; SMILES Oc1cccc2cccnc12; InChIKey MCJGNVYPOGVAJF-UHFFFAOYSA-N

Synonyms: 1-Azanaphthalene-8-ol; 8-Chinolinol; 8-Hydroxy-chinolin; 8-OQ; 8-Quinol; 8-quinolinol; Oxyquinoline; oxyquinoline

KEGG C19434; MetaCyc 8-HYDROXYQUINOLINE; ChEBI 48981

Consumed in:
- H2O + 8-Hydroxyquinoline + Acceptor <=> Quinolin-2,8-diol + Donor-H2 (rxn45818)
- H2O + 8-Hydroxyquinoline + Sulfur-Acceptors <=> 2 H+ + Quinolin-2,8-diol + Donor-H2 (rxn49720)